L-proline biosynthesis in Brevibacillus brevis (strain 47 / JCM 6285 / NBRC 100599)

Class: Amino-acid biosynthesis

Sub-pathway: L-glutamate 5-semialdehyde from L-ornithine
Step 1 of 1: Ornithine aminotransferase, gene rocD (BBR47_22460), UniProt C0ZBR4, EC 2.6.1.13
  a 2-oxocarboxylate + L-ornithine = L-glutamate 5-semialdehyde + an L-alpha-amino acid [RHEA:13877]
  Cofactors: pyridoxal 5'-phosphate
  Location: Cytoplasm
  Function: Catalyzes the interconversion of ornithine to glutamate semialdehyde.
  Evidence for the pathway: by sequence model
